A biochemical reaction

[Equation]
S-Adenosyl-L-methionine + Protein N6,N6-dimethyl-L-lysine <=> S-Adenosyl-L-homocysteine + Protein N6,N6,N6-trimethyl-L-lysine

[Compounds]
- S-Adenosyl-L-methionine (C00019, C15H22N6O5S)
- S-Adenosyl-L-homocysteine (C00021, C14H20N6O5S)
- Protein N6,N6-dimethyl-L-lysine (C05545, C9H17N3O2R2)
- Protein N6,N6,N6-trimethyl-L-lysine (C05546, C10H20N3O2R2)

[Substrate-product pairs]
- S-Adenosyl-L-methionine / S-Adenosyl-L-homocysteine (RC00003)
- Protein N6,N6-dimethyl-L-lysine / Protein N6,N6,N6-trimethyl-L-lysine (RC00496)

[Pathways]
- Lysine degradation (map00310)
- Metabolic pathways (map01100)

Name of this reaction: S-adenosyl-L-methionine:cytochrome-c-L-lysine N6-methyltransferase
KEGG reaction R04867

[Enzymes]
- [histone H3]-lysine4 N-trimethyltransferase (EC 2.1.1.354)
- [histone H3]-lysine9 N-trimethyltransferase (EC 2.1.1.355)
- [histone H3]-lysine27 N-trimethyltransferase (EC 2.1.1.356)
- [histone H3]-lysine36 N-trimethyltransferase (EC 2.1.1.359)
- [histone H3]-lysine79 N-trimethyltransferase (EC 2.1.1.360)
- [histone H3]-N6,N6-dimethyl-lysine9 N-methyltransferase (EC 2.1.1.366)
- [histone H4]-lysine20 N-trimethyltransferase (EC 2.1.1.372)
- [cytochrome c]-lysine N-methyltransferase (EC 2.1.1.59)
- calmodulin-lysine N-methyltransferase (EC 2.1.1.60)

[Orthologs]
- [histone H3]-lysine4 N-trimethyltransferase ASH1L (ASH1L, K06101): human ASH1L
- [histone H3]-lysine4 N-trimethyltransferase MLL1 (MLL1, K09186): human KMT2A
- [histone H3]-lysine4 N-trimethyltransferase MLL2 (MLL2, ALR, K09187): human KMT2D
- [histone H3]-lysine4 N-trimethyltransferase MLL3 (MLL3, K09188): human KMT2C
- [histone H3]-lysine4 N-trimethyltransferase MLL5 (MLL5, K09189): human KMT2E
- [histone H3]-lysine9 N-trimethyltransferase SUV39H (SUV39H, CLR4, K11419): human SUV39H1, SUV39H2
- [histone H3]-lysine9 N-trimethyltransferase EHMT (EHMT, K11420): human EHMT2, EHMT1; Arabidopsis SUVH6, SUVH2, SUVH5, SUVH9, SUVH4
- [histone H3]-N6,N6-dimethyl-lysine9 N-methyltransferase (SETDB1, K11421): human SETDB2, SETDB1
- [histone H3]-lysine4 N-trimethyltransferase SETD1 (SETD1, SET1, K11422): human SETD1B, SETD1A; budding yeast SET1
- [histone H3]-lysine36 N-trimethyltransferase (SETD2, K11423): human SETD2
- [histone H3]-lysine36 N-dimethyltransferase NSD2 (WHSC1, MMSET, K11424): human NSD2
- [histone H3]-lysine4 N-dimethyltransferase / [histone H3]-lysine27 N-dimethyltransferase (WHSC1L1, NSD3, K11425): human NSD3
- [histone H3]-lysine4/36 N-trimethyltransferase SMYD (SMYD, K11426): human SMYD1, SMYD2, SMYD3; Arabidopsis SDG37
- [histone H3]-lysine79 N-trimethyltransferase (DOT1L, DOT1, K11427): human DOT1L; budding yeast DOT1
- [histone H3]-lysine27 N-trimethyltransferase EZH2 (EZH2, K11430): human EZH2; Arabidopsis MEA, SWN
- [histone H3]-lysine9 N-trimethyltransferase PRDM2 (PRDM2, RIZ, K11432): human PRDM2
- [histone H3]-lysine4 N-trimethyltransferase MLL4 (MLL4, K14959): human KMT2B
- [histone H3]-lysine36 N-dimethyltransferase NSD1 (NSD1, K15588): human NSD1
- [histone H3]-lysine27 N-trimethyltransferase EZH1 (EZH1, K17451): human EZH1
- [histone H3]-lysine9 N-trimethyltransferase SETDB2 (SETDB2, K18494): human SETDB2
- [cytochrome c]-lysine N-methyltransferase (CTM1, K18804): budding yeast CTM1
- calmodulin-lysine N-methyltransferase (CAMKMT, K18826): human CAMKMT; Arabidopsis AT4G35987
- [histone H3]-lysine4 N-trimethyltransferase PRDM7/9 (PRDM7_9, K20796): human PRDM7, PRDM9
- [histone H3]-lysine4 N-trimethyltransferase ATXR3 (ATXR3, SDG2, K22748): Arabidopsis SDG2
- [histone H3]-lysine36 N-trimethyltransferase (SET2, K23700): budding yeast SET2
- [histone H4]-lysine20 N-trimethyltransferase (SET9, K24407)

[Cross-references]
- RHEA: 54203
